Lipoprotein biosynthesis (signal peptide cleavage) in Pasteurella multocida (strain Pm70)

Class: Protein modification

Member: Lipoprotein signal peptidase, gene lspA (PM1663), UniProt P57959, EC 3.4.23.36
  Release of signal peptides from bacterial membrane prolipoproteins. Hydrolyzes -Xaa-Yaa-Zaa-|-(S,diacylglyceryl)Cys-, in which Xaa is hydrophobic (preferably Leu), and Yaa (Ala or Ser) and Zaa (Gly or Ala) have small, neutral side chains.
  Location: Cell inner membrane; Multi-pass membrane protein
  Evidence for the pathway: by sequence model
